Candidate Homo sapiens genes, from OCR of the figure and alias matching: TLR1, TLR2, TLR3, TLR4, TLR5, TLR6, TLR7, TLR8, TLR9, TLR10, NFKB1, TNF, RELA, SYT1, GORASP1, WNK1, CD40, ARHGEF7, ASCC1, H3P40

Caption: Schematic of the pathway by which the aspirin posttreatment regulates hyperoxia-induced acute respiratory distress syndrome (ARDS) by suppressing pulmonary inflammation via NF-κB signaling.
Paper: Aspirin Attenuates Hyperoxia-Induced Acute Respiratory Distress Syndrome (ARDS) by Suppressing Pulmonary Inflammation via the NF-κB Signaling Pathway. Yu-Tang Tung, et al. Front Pharmacol. 2021;12:793107. PMC8802116, F8
Pathway figure: Aspirin Attenuates Hyperoxia-Induced Acute Respiratory Distress Syndrome (ARDS) by Suppressing Pulmonary Inflammation via the NFKB Signaling Pathway
